# Plcd3, phospholipase C, delta 3 (Rattus norvegicus)

Lipid-related gene in the LIPID MAPS Proteome Database (LMP013016). Gene ID 287745. UniProt D4A978.

Alternate names: 1-phosphatidylinositol 4,5-bisphosphate phosphodiesterase delta-3; 1-phosphatidylinositol-4,5-bisphosphate phosphodiesterase delta-3;
Map Location: 10q32.1
EC Number: 3.1.4.11
Catalytic Activity: 1-phosphatidyl-1D-myo-inositol 4,5- bisphosphate + H(2)O = 1D-myo-inositol 1,4,5-trisphosphate + diacylglycerol
Similarity: Contains 1 C2 domain
Similarity: Contains 1 PH domain
Similarity: Contains 1 PI-PLC X-box domain
Similarity: Contains 1 PI-PLC Y-box domain
Similarity: Contains C2 domain
Similarity: Contains Cdomain
Similarity: Contains PH domain
Similarity: Contains PI-PLC X-box domain
Similarity: Contains PI-PLC Y-box domain
KEGG pathways: Calcium signaling pathway; Inositol phosphate metabolism; Inositol phosphate metabolism, PI=> PIP2 => Ins(1,4,5)P3 => Ins(1,3,4,5)P4; Metabolic pathways; Phosphatidylinositol signaling system; Thyroid hormone signaling pathway
Reactome pathways: Inositol phosphate metabolism; Metabolism; Synthesis of IP3 and IP4 in the cytosol
GO function: calcium ion binding (IEA); phosphatidylinositol phospholipase C activity (IEA); signal transducer activity (IEA)
GO process: angiogenesis (IEA); intracellular signal transduction (IEA); labyrinthine layer blood vessel development (IEA); lipid catabolic process (IEA); regulation of cell proliferation (IEA)
GO component: cytosol (IDA); membrane (IDA)
Domains: 1-phosphatidylinositol 4,5-bisphosphate phosphodiesterase delta-3; C2 domain; EF-hand domain pair; PLC-like phosphodiesterase, TIM beta/alpha-barrel domain; Phosphoinositide phospholipase C family; Phospholipase C, phosphatidylinositol-specific , X domain; Phospholipase C, phosphatidylinositol-specific, Y domain; Phospholipase C, phosphoinositol-specific, EF-hand-like; Pleckstrin homology domain; Pleckstrin homology-like domain